ATP2A1-AS1 (Homo sapiens): relations recorded in Comparative Toxicogenomics Database

ATP2A1-AS1 is affected by 2,2',5,5'-tetrachlorobiphenyl [PMID 36804509]; acrylamide [PMID 32763439]; aflatoxin B1 [PMID 30157460]; perfluorooctanoic acid [PMID 36326898]; phenylmercury acetate [PMID 26272509].